MNXR149981: R07563

Reaction: echinenone = canthaxanthin
Not balanced or not checked.

The same reaction in each source database:
- KEGG R12180: Echinenone <=> Canthaxanthin
- ModelSEED rxn07394 (R07563): Echinenone = Canthaxanthin
